# Taste receptor type 1 member 2 (gene TAS1R2, UniProt Q8TE23, HMDBP10824, locus 1p36.13); also called G-protein coupled receptor 71, Sweet taste receptor T1R2

Organism: Homo sapiens
Location: Cell membrane; Multi-pass membrane protein
General function: Involved in G-protein coupled receptor activity
Specific function: Putative taste receptor. TAS1R2/TAS1R3 recognizes diverse natural and synthetic sweeteners
Domains: ANF_receptor (PF01094), 7tm_3 (PF00003), NCD3G (PF07562)

## Associated metabolites
Aspartame (PMID 17139284, 17016423, 15353592, 17168764)

## Gene Ontology
Component: cell part; membrane part; intrinsic to membrane; integral to membrane
Function: molecular transducer activity; signal transducer activity; receptor activity; transmembrane receptor activity; g-protein coupled receptor activity
Process: signaling; signaling pathway; cell surface receptor linked signaling pathway; g-protein coupled receptor protein signaling pathway

## References
PMID 16710414, PMID 11917125